TCR-PLCG-ITPR signaling pathway
KEGG network element N01106, Homo sapiens
Type: Reference

Definition
(TCR+CD3+CD4) -> (LCK,FYN,ZAP70) -> (SLP76+GADS+LAT+VAV) -> PLCG -> IP3 -> ITPR -> Ca2+(cyto)

Steps
1. (TCR+CD3+CD4) ((CD3D+CD3E+CD3G+CD247)+CD4) activates (LCK,FYN,ZAP70).
2. (LCK,FYN,ZAP70) activates (SLP76+GADS+LAT+VAV) (LCP2+GRAP2+LAT+(VAV1, VAV2, VAV3)).
3. (SLP76+GADS+LAT+VAV) activates PLCG (PLCG1, PLCG2).
4. PLCG leads to IP3 (D-myo-Inositol 1, 4, 5-trisphosphate).
5. IP3 activates ITPR (ITPR1, ITPR2, ITPR3).
6. ITPR leads to Ca2+(cyto) (Calcium cation).

Metabolites
- D-myo-Inositol 1,4,5-trisphosphate (C01245)
- Calcium cation (C00076)

Genes
- CD3D; CD3 delta subunit of T-cell receptor complex (GeneID 915)
- CD3E; CD3 epsilon subunit of T-cell receptor complex (GeneID 916)
- CD3G; CD3 gamma subunit of T-cell receptor complex (GeneID 917)
- CD247; CD247 molecule (GeneID 919)
- CD4; CD4 molecule (GeneID 920)
- LCK; LCK proto-oncogene, Src family tyrosine kinase (GeneID 3932)
- FYN; FYN proto-oncogene, Src family tyrosine kinase (GeneID 2534)
- ZAP70; zeta chain of T cell receptor associated protein kinase 70 (GeneID 7535)
- LCP2; lymphocyte cytosolic protein 2 (GeneID 3937)
- GRAP2; GRB2 related adaptor protein 2 (GeneID 9402)
- LAT; linker for activation of T cells (GeneID 27040)
- VAV1; vav guanine nucleotide exchange factor 1 (GeneID 7409)
- VAV2; vav guanine nucleotide exchange factor 2 (GeneID 7410)
- VAV3; vav guanine nucleotide exchange factor 3 (GeneID 10451)
- PLCG1; phospholipase C gamma 1 (GeneID 5335)
- PLCG2; phospholipase C gamma 2 (GeneID 5336)
- ITPR1; inositol 1,4,5-trisphosphate receptor type 1 (GeneID 3708)
- ITPR2; inositol 1,4,5-trisphosphate receptor type 2 (GeneID 3709)
- ITPR3; inositol 1,4,5-trisphosphate receptor type 3 (GeneID 3710)

Network maps
- TCR/BCR signaling (nt06537)
- Yersinia (nt06183)

Pathways
- Calcium signaling pathway (hsa04020)
- T cell receptor signaling pathway (hsa04660)

References
- Gaud G et al. Regulatory mechanisms in T cell receptor signalling. Nat Rev Immunol 18:485-497 (2018) doi:10.1038/s41577-018-0020-8
- Brownlie RJ and Zamoyska R. T cell receptor signalling networks: branched, diversified and bounded. Nat Rev Immunol 13:257-69 (2013) doi:10.1038/nri3403
- Trebak M and Kinet JP. Calcium signalling in T cells. Nat Rev Immunol 19:154-169 (2019) doi:10.1038/s41577-018-0110-7
